Putative mutual relationship for carcinogenesis between proximal colon cancer and precursor lesion
Sessile serrated adenoma shares similar genetic and epigenetic features with microsatellite unstable colon cancer in a location-dependent manner. TAKAFUMI MAEDA, et al. Exp Ther Med. 2011 Jul-Aug;2(4):695-700. PMC3440750, F2

Putative mutual relationship for carcinogenesis between proximal colon cancer and precursor lesion. Whether colon cancer acquires MSI or not is highly influenced by its origin, SSA or TA, but it is not a definitive pathway for carcinogenesis.

Text mining of the figure suggests these Homo sapiens genes: SIL1, TP53, BRAF
